MNXR130440: prostaglandin-endoperoxide synthase

Reaction: 3,3'-Dimethoxydipheno-4,4'-quinone + tert-butanol + H2O = guaiacol + tert-butyl hydroperoxide
Not balanced or not checked.
Compounds:
- 3,3'-Dimethoxydipheno-4,4'-quinone (MNXM163179; sabiorkM:26434), C14H12O4, charge 0, SMILES COC1=C/C(=C2\C=CC(=O)C(OC)=C2)C=CC1=O
- tert-butanol (MNXM22008; chebi:45895), C4H10O, charge 0, SMILES CC(C)(C)O
- H2O (WATER; mnx:WATER), H2O, charge 0, SMILES [H]O[H]
- guaiacol (MNXM731226; chebi:28591), C7H8O2, charge 0, SMILES COC1=CC=CC=C1O
- tert-butyl hydroperoxide (MNXM9135; chebi:64090), C4H10O2, charge 0, SMILES CC(C)(C)OO
EC numbers: 1.14.99.1 (prostaglandin-endoperoxide synthase)

The same reaction in each source database:
- SABIO-RK 11355: Guaiacol + t-Butylhydroperoxide = H2O + t-Butanol + 3,3'-Dimethoxydipheno-4,4'-quinone
